Curated chemical-gene interactions, Comparative Toxicogenomics Database
Organism: Homo sapiens

The compound binds to protein:
- NR3C1 (PMID 19422381)

The compound affects the activity of protein:
- TAT (PMID 19422381)

Interactions in context:
- Mifepristone inhibits the reaction [the compound inhibits the reaction [endotoxin, Escherichia coli results in increased secretion of IL12B protein]] (PMID 19422381)
- the compound inhibits the reaction [endotoxin, Escherichia coli results in increased secretion of IL12B protein] (PMID 19422381)

Compound: R-1,1,1-trifluoro-4-(5-fluoro-2,3-dihydrobenzofuran-7-yl)-4-methyl-2-(((2-methyl-5-quinolyl)amino)methyl)pentan-2-ol (MeSH C546413)
